A KEGG ortholog group

## Functional classification
- KEGG Orthology (KO) > Brite Hierarchies > Protein families: signaling and cellular processes > Prokaryotic defense system
- Prokaryotic defense system > Restriction and modification system (R-M system) > Type IV R-M system

This ortholog is 5-methylcytosine-specific restriction enzyme B.
KEGG ortholog K07452
Symbol: mcrB
EC: 3.1.21.-

## Genes in model organisms
- Escherichia coli K-12 MG1655: mcrB

## Cross-references
- COG: COG1401

## References
- Stewart FJ et al. Methyl-specific DNA binding by McrBC, a modification-dependent restriction enzyme. J Mol Biol 298:611-22 (2000) doi:10.1006/jmbi.2000.3697
